microRNA: hsa-miR-548aa
Species: Mus musculus
Database: miRTarBase
Content: experimentally tested microRNA to target interactions; genes are those of the organism named

Weak evidence from HITS-CLIP聽, PMID 24038734 (2):
- Slc30a3 (solute carrier family 30 (zinc transporter), member 3)
- Vma22 (vacuolar ATPase assembly factor VMA22)
